MIBiG BGC0002483: usnic acid

Organism: Cladonia uncialis subsp. uncialis (NCBI taxon 180999)
Biosynthetic class: PKS
Locus: MG777490.1, positions 2783-50732
Annotation: completeness unknown, quality questionable.

Compounds
- usnic acid: SMILES CC1=C(C(=C(C2=C1OC3=CC(=C(C(=O)C32C)C(=O)C)O)O)C(=O)C)O; database ids npatlas:NPA012908

Genes, in cluster order
- AUW31045.1: PKS-like protein
- AUW31046.1: PKS-like protein
- AUW31047.1: PKS-like protein. predicted role: biosynthetic, additional; domain order TD
- AUW31048.1: PKS-like protein. predicted role: biosynthetic, additional; domain order PKS_KS(Iterative-KS)
- AUW31049.1: hypothetical protein
- AUW31050.1: putative transcription factor
- AUW31051.1: putative cytochrome p450. predicted role: biosynthetic, additional; domains p450
- AUW31052.1: putative type I PKS. predicted role: biosynthetic; domain order SAT - PKS_KS(Iterative-KS) - PKS_AT - PP-binding - cMT
- AUW31053.1: hypothetical protein
- AUW31054.1: hypothetical protein
- AUW31055.1: hypothetical protein
- AUW31077.1: hypothetical protein
- AUW31056.1: hypothetical protein
- AUW31057.1: putative ankyrin repeat protein
- AUW31058.1: putative RNA-binding domain-containing protein

References: PMID 26895859